RBMS1 (Homo sapiens): relations recorded in Comparative Toxicogenomics Database
This database curates links between chemicals and genes. Its gene-to-gene pairs are inferred by rule, often only because both genes are linked to the same chemical, so the cited papers may not show a direct effect.

RBMS1 has its expression controlled by EGF [PMID 24758408]; NOG [PMID 27188386]; PPARG [PMID 16197558].
RBMS1 is affected by (-)-epigallocatechin 3-gallate [PMID 22079256]; 17beta-estradiol [PMID 19167446, 24758408, 32145629]; 4,4'-sulfonyldiphenol [PMID 34186270]; Arsenic [PMID 18414638]; CGP 52608 [PMID 28238834]; Enterolactone [PMID 19167446]; Resveratrol [PMID 19167446, 25888808, 25905778]; Selenium [PMID 19244175]; Vitamin E [PMID 19244175]; Zinc deficiency [PMID 18593933]; aflatoxin B1 [PMID 27153756]; all-trans-retinoic acid [PMID 16054129, 23724009, 33167477]; aristolochic acid A [PMID 33212167]; benzene [PMID 16188086]; benzo[a]pyrene [PMID 19770486, 20064835, 27901495]; benzo[a]pyrene diol epoxide I [PMID 19150397]; bisphenol A [PMID 33376534, 34186270]; bisphenol F [PMID 34186270]; caffeine [PMID 35688186]; ciglitazone [PMID 16197558]; clothianidin [PMID 31626844]; cobalt dichloride [PMID 19320972]; coumestrol [PMID 19167446]; cyclosporin A [PMID 20106945, 25562108]; diethylstilbestrol [PMID 36621641].
RBMS1 is affected by dorsomorphin [PMID 27188386]; doxorubicin [PMID 29803840]; entinostat [PMID 26272509, 27188386]; gold molecular entity [PMID 34973136]; hydrogen peroxide [PMID 21179406]; isobutanol [PMID 29432896]; lead(0) [PMID 19921347]; menadione [PMID 20044591]; potassium chromate [PMID 22079256]; quercetin [PMID 15309432]; ribonucleotide; sodium arsenite [PMID 28589171]; valproic acid [PMID 29154799].
RBMS1 is in a complex with RORA.